Equation: (R)-4'-phosphopantetheine + H2O = (R)-pantetheine + phosphate
Left side:
- (R)-4'-phosphopantetheine [D-pantetheine 4'-phosphate(2−)]: CHEBI:61723; formula C11H21N2O7PS, charge -2; SMILES CC(C)(COP(=O)([O-])[O-])[C@@H](O)C(=O)NCCC(=O)NCCS
- H2O [water]: CHEBI:15377; formula H2O, charge 0; SMILES O
Right side:
- (R)-pantetheine [pantetheine]: CHEBI:16753; formula C11H22N2O4S, charge 0; SMILES CC(C)(CO)[C@@H](O)C(=O)NCCC(=O)NCCS
- phosphate [hydrogenphosphate]: CHEBI:43474; formula HO4P, charge -2; SMILES O=P([O-])([O-])O
Reaction SMILES (left to right): CC(C)(COP(=O)([O-])[O-])[C@@H](O)C(=O)NCCC(=O)NCCS.[H]O[H]>>CC(C)(CO)[C@@H](O)C(=O)NCCC(=O)NCCS.O=P([O-])([O-])O
Status: approved, chemically balanced.

Enzymes curated in Swiss-Prot (7 proteins, 7 organisms):
- Arabidopsis thaliana (Mouse-ear cress): PANK2 (Q8L5Y9; physiological direction left-to-right; experimental; PMID:27322068)
- Homo sapiens (Human): PANK4 (Q9NVE7; physiological direction left-to-right; experimental; PMID:27322068)
- Macaca fascicularis (Crab-eating macaque) (Cynomolgus monkey): PANK4 (Q4R4U1; physiological direction left-to-right; by similarity)
- Mus musculus (Mouse): Pank4 (Q80YV4; physiological direction left-to-right; by similarity)
- Oryza sativa subsp. japonica (Rice): Os09g0533100 (Q0J035; physiological direction left-to-right; by similarity)
- Pongo abelii (Sumatran orangutan) (Pongo pygmaeus abelii): PANK4 (Q5R5F8; physiological direction left-to-right; by similarity)
- Rattus norvegicus (Rat): Pank4 (Q923S8; physiological direction left-to-right; by similarity)

Literature: PMID:27322068, PMID:18678912

Enzyme classification: EC 3.1.3.110, 4'-phosphopantetheine phosphatase
Cross-references: Reactome R-HSA-9837419.1; MetaCyc RXN-24222; KEGG R10748
Rhea entry RHEA:68328.
